Hercynine (cpd03305) in ModelSEED biochemistry

formula C9H15N3O2, charge 0, mass 197.0; SMILES C[N+](C)(C)[C@@H](Cc1c[nH]cn1)C(=O)[O-]; InChIKey GPPYTCRVKHULJH-QMMMGPOBSA-N

Synonyms: (2S)-3-(1H-imidazol-4-yl)-2-(trimethylammonio)propanoate; (S)-alpha-Carboxy-N,N,N-trimethyl-1H-imidazole-4-ethanaminium hydroxide, inner salt; Nalpha,Nalpha,Nalpha-Trimethyl-L-histidine; Nalpha,Nalpha,Nalpha-trimethyl-L-histidine; n(alpha),n(alpha),n(alpha)-trimethyl-L-histidine

KEGG C05575; MetaCyc CPD-15280, NALPHANALPHANALPHA-TRIMETHYL-L-H; ChEBI 15781

Formed in:
- L-Histidine + Activated methyl group <=> Hercynine (rxn05935)
- Ergothioneine <=> Hercynine (rxn06807)
- 3 S-Adenosyl-L-methionine + L-Histidine <=> 3 S-Adenosyl-homocysteine + 3 H+ + Hercynine (rxn14097, EC 2.1.1.44)
Consumed in:
- S-Adenosyl-homocysteine + H+ + Hercynine => S-Adenosyl-L-methionine + Nalpha,Nalpha-Dimethyl-L-histidine (rxn03065, EC 2.1.1.44)
- S + Hercynine <=> Ergothioneine (rxn03332)
- O2 + Hercynine + Selenocysteine => H2O + hercynylselenocysteine (rxn45483)
- O2 + gamma-Glutamylcysteine + Hercynine => H2O + S-(hercyn-2-yl)-gamma-L-glutamyl-L-cysteine S-oxide (rxn47962, EC 1.14.99.50)
- O2 + L-Cysteine + Hercynine => H2O + S-(hercyn-2-yl)-L-cysteine S-oxide (rxn48112, EC 1.14.99.51)
- O2 + 2 Hercynine + 2 Selenocysteine => 2 H2O + 2 hercynylselenocysteine (rxn51581)